MNXR145588: L-Methionine S-oxide exchange

Reaction: L-methionine (S)-S-oxide (MNXM1106045) [side 1] = L-methionine (S)-S-oxide (MNXM1106045) [side 2]
Mass and charge balanced. Transport between compartments.
Compounds:
- L-methionine (S)-S-oxide (MNXM1106045; chebi:58772), C5H11NO3S, charge 0, SMILES C[S@](=O)CC[C@H]([NH3+])C(=O)[O-]

The same reaction in each source database:
- BiGG EX_metsox_S__L_e (L-Methionine S-oxide exchange): L-Methionine Sulfoxide [model boundary] = L-Methionine Sulfoxide [extracellular]
- BiGG METSOX1tex (L-methionine S-oxide diffusion (extracellular)): L-Methionine Sulfoxide [periplasm] = L-Methionine Sulfoxide [extracellular]
